Arylamine N-acetyltransferase 2 (gene NAT2, UniProt P11245, HMDBP00021, locus 8p22); also called Arylamide acetylase 2, N-acetyltransferase type 2, NAT-2, PNAT, Polymorphic arylamine N-acetyltransferase

Organism: Homo sapiens
Type: enzyme
EC: 2.3.1.5, 2.3.1.118
Location: Cytoplasm
General function: Involved in acetyltransferase activity
Specific function: Participates in the detoxification of a plethora of hydrazine and arylamine drugs. Catalyzes the N- or O-acetylation of various arylamine and heterocyclic amine substrates and is able to bioactivate several known carcinogens.
Domains: Acetyltransf_2 (PF00797)

Reactions:
Acetyl-CoA+an arylamine = Coenzyme A+an N-acetylarylamine (experimental data)
Paraxanthine = 5-Acetylamino-6-formylamino-3-methyluracil (experimental data; R07940)
reaction R08036 (experimental data)
reaction R08248 (experimental data)
reaction R08250 (experimental data)

Pathways:
Caffeine Metabolism (SMP00028); Caffeine metabolism (map00232); Chemical carcinogenesis - DNA adducts (map05204); Drug metabolism - other enzymes (map00983)

Associated metabolites:
Aniline; 3-Aminosalicylic acid; Isoniazid (PMID 11703656); Acetyl-CoA; Coenzyme A; Paraxanthine; 5-Acetylamino-6-formylamino-3-methyluracil; 2,4-Diamino-6-nitrotoluene; 4-Acetamido-2-amino-6-nitrotoluene; Acetylisoniazid; Acetylhydrazine; N,N'-Diacetylhydrazine

Gene Ontology:
Biological process: xenobiotic metabolic process; small molecule metabolic process
Cellular component: cytosol
Function: catalytic activity; transferase activity; transferase activity, transferring acyl groups; transferase activity, transferring acyl groups other than amino-acyl groups; acyltransferase activity; acetyltransferase activity
Molecular function: arylamine N-acetyltransferase activity
Process: metabolic process

References:
PMID 15489334, PMID 2340091, PMID 1968463, PMID 16416399, PMID 1676262, PMID 17656365, PMID 2734109, PMID 1381364, PMID 7915226, PMID 2924904, PMID 2068113, PMID 8466518, PMID 7920692